MNXR137546: mycolic-acid-conglomeration-flux

Reaction: Mycolate compounds (all) = trans-cyclopropane-keto-meroacid-1-mycolate
Not balanced or not checked.

The same reaction in each source database:
- ModelSEED rxn13505 (mycolic-acid-conglomeration-flux; MYCFLUX8): trans-cyclopropane-keto-meroacid-1-mycolate = mycolate compounds (all)
